Pathway figure: Signaling and regulatory network of gp120 at apoptosis pathway
Paper: Construction of a Transcriptome-Driven Network at the Early Stage of Infection with Influenza A H1N1 in Human Lung Alveolar Epithelial Cells. Myungguen Chung, et al. Biomol Ther (Seoul). 2018 May;26(3):290-297. PMC5933896, F3
Candidate Homo sapiens genes, from OCR of the figure and alias matching: CX3CL1, FPR2, FPR1, CD1D, SLC1A2, IL2RG, CASP1, MAVS, BCL2, TERT, NOX4, ITGAM

Caption: The reconstruction signaling and regulatory network of gp120 at apoptosis pathway at the early stage. Schema of the gp120 protein regulated pathway in influenza-infected cells. The genes highlighted in blue are the genes related to “glycoprotein gp120” from the enrichment gene analysis. The remaining genes were identified through network analysis (PATHWAY studio).
